EC 1.8.1.12: trypanothione-disulfide reductase (BRENDA) (part 5 of 8)

Eberle, C.; Burkhard, J.A.; Stump, B.; Kaiser, M.; Brun, R.; Krauth-Siegel, R.L.; Diederich, F. Synthesis, inhibition potency, binding mode, and antiprotozoal activities of fluorescent inhibitors of trypanothione reductase based on mepacrine-conjugated diaryl sulfide scaffolds (2009), ChemMedChem, 4, 2034-2044.
Organisms: Plasmodium falciparum, Trypanosoma brucei rhodesiense, Trypanosoma brucei rhodesiense STIB900, Trypanosoma cruzi, Trypanosoma cruzi Tulahuen C4
IC50: 0.006 mM for N-(3,4-dichlorobenzyl)-2-([2-[(7-methoxy-8a,10a-dihydroacridin-2-yl)amino]-6-(naphthalen-1-ylsulfanyl)benzyl]amino)-N,N-dimethyl-2-oxoethanaminium (at 25°C) [Plasmodium falciparum]; 0.008 mM for 4-[2-([2-[(7-methoxy-8a,10a-dihydroacridin-2-yl)amino]-6-(naphthalen-1-ylsulfanyl)benzyl]amino)-2-oxoethyl]-1-methyl-1-[(5-nitrofuran-2-yl)methyl]piperazin-1-ium formate (at 25°C) [Trypanosoma brucei rhodesiense]; 0.0081 mM for 4-[2-([2-[(7-methoxy-8a,10a-dihydroacridin-2-yl)amino]-6-(pyridin-2-ylsulfanyl)benzyl]amino)-2-oxoethyl]-1-methyl-1-[(5-nitrofuran-2-yl)methyl]piperazin-1-ium formate (at 25°C) [Trypanosoma brucei rhodesiense]; 0.0085 mM for 1-(3,4-dichlorobenzyl)-4-[2-([2-[(7-methoxy-8a,10a-dihydroacridin-2-yl)amino]-6-(pyridin-2-ylsulfanyl)benzyl]amino)-2-oxoethyl]-1-methylpiperazin-1-ium (at 25°C) [Trypanosoma brucei rhodesiense]; 0.0093 mM for N-[2-[(7-methoxy-4a,9a-dihydroacridin-2-yl)amino]-6-(naphthalen-2-ylsulfanyl)benzyl]-2-(4-methylpiperazin-1-yl)acetamide (at 25°C) [Trypanosoma cruzi]; 0.0093 mM for N-(2-[(7-methoxy-4a,9a-dihydroacridin-2-yl)amino]-6-[[4-(trifluoromethyl)phenyl]sulfanyl]benzyl)-2-(4-methylpiperazin-1-yl)acetamide (at 25°C) [Trypanosoma cruzi]; 0.0096 mM for N-(3,4-dichlorobenzyl)-2-([2-[(7-methoxy-8a,10a-dihydroacridin-2-yl)amino]-6-(pyridin-2-ylsulfanyl)benzyl]amino)-N,N-dimethyl-2-oxoethanaminium (at 25°C) [Trypanosoma brucei rhodesiense]; 0.0098 mM for 2-([2-[(7-methoxy-8a,10a-dihydroacridin-2-yl)amino]-6-(pyridin-2-ylsulfanyl)benzyl]amino)-N,N-dimethyl-N-[(5-nitrofuran-2-yl)methyl]-2-oxoethanaminium formate (at 25°C) [Trypanosoma brucei rhodesiense]; 0.0119 mM for 1-(3,4-dichlorobenzyl)-4-[2-([2-[(7-methoxy-8a,10a-dihydroacridin-2-yl)amino]-6-(naphthalen-1-ylsulfanyl)benzyl]amino)-2-oxoethyl]-1-methylpiperazin-1-ium (at 25°C) [Trypanosoma brucei rhodesiense]; 0.0158 mM for N-[2-[(7-methoxy-4a,9a-dihydroacridin-2-yl)amino]-6-(pyridin-2-ylsulfanyl)benzyl]-2-(4-methylpiperazin-1-yl)acetamide (at 25°C) [Trypanosoma cruzi]; 0.0169 mM for N-(2-[(7-methoxy-4a,9a-dihydroacridin-2-yl)amino]-6-[[4-(trifluoromethyl)phenyl]sulfanyl]benzyl)-N2,N2-dimethylglycinamide (at 25°C) [Trypanosoma brucei rhodesiense]; 0.019 mM for 7-methoxy-N-[2-([[2-(4-methylpiperazin-1-yl)ethyl]amino]methyl)-3-[[4-(trifluoromethyl)phenyl]sulfanyl]phenyl]-4a,9a-dihydroacridin-2-amine (at 25°C) [Trypanosoma cruzi]; 0.0192 mM for N-[2-[(7-methoxy-4a,9a-dihydroacridin-2-yl)amino]-6-(pyridin-2-ylsulfanyl)benzyl]-N2,N2-dimethylglycinamide (at 25°C) [Trypanosoma brucei rhodesiense]; 0.0231 mM for N-(3,4-dichlorobenzyl)-2-([2-[(7-methoxy-8a,10a-dihydroacridin-2-yl)amino]-6-(naphthalen-1-ylsulfanyl)benzyl]amino)-N,N-dimethyl-2-oxoethanaminium (at 25°C) [Trypanosoma brucei rhodesiense]; 0.0243 mM for N'-(2-[(7-methoxy-4a,9a-dihydroacridin-2-yl)amino]-6-[[4-(trifluoromethyl)phenyl]sulfanyl]benzyl)-N,N-dimethylethane-1,2-diamine (at 25°C) [Trypanosoma cruzi]; 0.0246 mM for 4-[2-([2-[(7-methoxy-8a,10a-dihydroacridin-2-yl)amino]-6-(pyridin-2-ylsulfanyl)benzyl]amino)-2-oxoethyl]-1-methyl-1-[(5-nitrofuran-2-yl)methyl]piperazin-1-ium formate (at 25°C) [Trypanosoma cruzi]; 0.0268 mM for 2-([2-[(7-methoxy-8a,10a-dihydroacridin-2-yl)amino]-6-(naphthalen-1-ylsulfanyl)benzyl]amino)-N,N-dimethyl-N-[(5-nitrofuran-2-yl)methyl]-2-oxoethanaminium formate (at 25°C) [Trypanosoma brucei rhodesiense]; 0.0268 mM for 4-[2-([2-[(7-methoxy-8a,10a-dihydroacridin-2-yl)amino]-6-(naphthalen-1-ylsulfanyl)benzyl]amino)-2-oxoethyl]-1-methyl-1-[(5-nitrofuran-2-yl)methyl]piperazin-1-ium formate (at 25°C) [Trypanosoma cruzi]; 0.0302 mM for N-[2-[(7-methoxy-4a,9a-dihydroacridin-2-yl)amino]-6-(naphthalen-2-ylsulfanyl)benzyl]-N2,N2-dimethylglycinamide (at 25°C) [Trypanosoma brucei rhodesiense]; 0.0309 mM for 2-([2-[(7-methoxy-8a,10a-dihydroacridin-2-yl)amino]-6-(pyridin-2-ylsulfanyl)benzyl]amino)-N,N-dimethyl-N-[(5-nitrofuran-2-yl)methyl]-2-oxoethanaminium formate (at 25°C) [Trypanosoma cruzi]; 0.0342 mM for N'-[2-[(7-methoxy-4a,9a-dihydroacridin-2-yl)amino]-6-(pyridin-2-ylsulfanyl)benzyl]-N,N-dimethylethane-1,2-diamine (at 25°C) [Trypanosoma cruzi]
IC50: 0.0469 mM for N-(3,4-dichlorobenzyl)-2-([2-[(7-methoxy-8a,10a-dihydroacridin-2-yl)amino]-6-(naphthalen-1-ylsulfanyl)benzyl]amino)-N,N-dimethyl-2-oxoethanaminium (at 25°C) [Trypanosoma cruzi]; 0.0512 mM for 1-(3,4-dichlorobenzyl)-4-[2-([2-[(7-methoxy-8a,10a-dihydroacridin-2-yl)amino]-6-(pyridin-2-ylsulfanyl)benzyl]amino)-2-oxoethyl]-1-methylpiperazin-1-ium (at 25°C) [Trypanosoma cruzi]; 0.0566 mM for N-(3,4-dichlorobenzyl)-2-([2-[(7-methoxy-8a,10a-dihydroacridin-2-yl)amino]-6-(pyridin-2-ylsulfanyl)benzyl]amino)-N,N-dimethyl-2-oxoethanaminium (at 25°C) [Trypanosoma cruzi]; 0.0576 mM for N-[2-[(7-methoxy-4a,9a-dihydroacridin-2-yl)amino]-6-(pyridin-2-ylsulfanyl)benzyl]-N2,N2-dimethylglycinamide (at 25°C) [Trypanosoma cruzi]; 0.0695 mM for 1-(3,4-dichlorobenzyl)-4-[2-([2-[(7-methoxy-8a,10a-dihydroacridin-2-yl)amino]-6-(naphthalen-1-ylsulfanyl)benzyl]amino)-2-oxoethyl]-1-methylpiperazin-1-ium (at 25°C) [Trypanosoma cruzi]; 0.0783 mM for 2-([2-[(7-methoxy-8a,10a-dihydroacridin-2-yl)amino]-6-(naphthalen-1-ylsulfanyl)benzyl]amino)-N,N-dimethyl-N-[(5-nitrofuran-2-yl)methyl]-2-oxoethanaminium formate (at 25°C) [Trypanosoma cruzi]; 0.104 mM for N-(2-[(7-methoxy-4a,9a-dihydroacridin-2-yl)amino]-6-[[4-(trifluoromethyl)phenyl]sulfanyl]benzyl)-N2,N2-dimethylglycinamide (at 25°C) [Trypanosoma cruzi]; 0.121 mM for N-[2-[(7-methoxy-4a,9a-dihydroacridin-2-yl)amino]-6-(naphthalen-2-ylsulfanyl)benzyl]-N2,N2-dimethylglycinamide (at 25°C) [Trypanosoma cruzi]
Source tissue: amastigote [Plasmodium falciparum, Trypanosoma brucei rhodesiense, Trypanosoma cruzi]; trypomastigote [Plasmodium falciparum, Trypanosoma brucei rhodesiense, Trypanosoma cruzi]
Names used: EC 1.6.4.8 (formerly) [Plasmodium falciparum, Trypanosoma brucei rhodesiense, Trypanosoma cruzi]; trypanothione reductase [Plasmodium falciparum, Trypanosoma brucei rhodesiense, Trypanosoma cruzi]

Perez-Pineiro, R.; Burgos, A.; Jones, D.C.; Andrew, L.C.; Rodriguez, H.; Suarez, M.; Fairlamb, A.H.; Wishart, D.S. Development of a novel virtual screening cascade protocol to identify potential trypanothione reductase inhibitors (2009), J. Med. Chem., 52, 1670-1680.
Organisms: Trypanosoma brucei, Trypanosoma cruzi
Protein: TPR (P39051) [Trypanosoma brucei]; TPR (P28593) [Trypanosoma cruzi]
Substrates and products: trypanothione disulfide + NADPH + H+ => trypanothione + NADP+ [Trypanosoma brucei, Trypanosoma cruzi]
Cofactors: FAD [Trypanosoma brucei, Trypanosoma cruzi]; NADPH [Trypanosoma brucei, Trypanosoma cruzi]
Inhibitors (-): (3'R,4'R)-3'-carbamoyl-1'-(2-oxo-2-[[2-(phenylsulfanyl)phenyl]amino]ethyl)-1,4'-bipiperidinium (ZINC01063940) [Trypanosoma brucei, Trypanosoma cruzi]; 1-(2-oxo-2-[[2-(phenylsulfanyl)phenyl]amino]ethyl)-4-phenylpiperazin-1-ium (ZINC05829158) [Trypanosoma brucei, Trypanosoma cruzi]; 1-(3-bromobenzyl)-5,7-dimethyl-1,3-diazoniatricyclo[3.3.1.13,7]decane (ZINC00346140) [Trypanosoma brucei, Trypanosoma cruzi]; 1-(4-methylphenyl)-5-oxo-N-[2-(phenylsulfanyl)phenyl]pyrrolidine-3-carboxamide (ZINC1064012) [Trypanosoma brucei, Trypanosoma cruzi]; 1-(8-chloro-10,11-dihydrodibenzo[b,f]thiepin-10-yl)-4-ethylpiperazinediium (ZINC00702046) [Trypanosoma brucei, Trypanosoma cruzi]; 1-benzyl-4-[[(1E)-(1-cyclohexyl-2,4,6-trioxohexahydropyrimidin-5-yl)methylidene]amino]-1-methylpiperidinium (ZINC05119716) [Trypanosoma brucei, Trypanosoma cruzi]; 1-[2-(2-chloro-10H-phenothiazin-10-yl)-2-oxoethyl]azepanium (ZINC04866531) [Trypanosoma brucei, Trypanosoma cruzi]; 12-chloro-1,1-dimethyl-1,2,3,4,4a,13b-hexahydrodibenzo[2,3:6,7]thiepino[4,5-b]pyridin-1-ium (ZINC00347698) [Trypanosoma brucei, Trypanosoma cruzi]; 2-(2,4-dioxo-1,3-diazaspiro[4.6]undec-3-yl)-N-[2-(phenylsulfanyl)phenyl]acetamide (ZINC03307332) [Trypanosoma brucei, Trypanosoma cruzi]; 2-(6-methyl-2,4-dioxo-1,3-diazaspiro[4.5]dec-3-yl)-N-[2-(phenylsulfanyl)phenyl]acetamide (ZINC2628155) [Trypanosoma brucei, Trypanosoma cruzi]; 2-[3-(2-chloro-10H-phenothiazin-10-yl)-3-oxopropyl]octahydro-2H-pyrido[1,2-a]pyrazinediium (ZINC04427277) [Trypanosoma brucei, Trypanosoma cruzi]; 3-((10H-phenothiazin-10-yl)methyl)-1-azoniabicyclo[2.2.2]octane [Trypanosoma brucei, Trypanosoma cruzi]; 3-(11H-dibenzo[b,e][1,4]dithiepin-11-yl)-N,N-dimethylpropan-1-aminium (ZINC00347760) [Trypanosoma brucei, Trypanosoma cruzi]; 3-(11H-dibenzo[b,e][1,4]oxathiepin-11-ylmethyl)-1-methylpiperidinium (ZINC04128838) [Trypanosoma brucei, Trypanosoma cruzi]; 4-[6-[(3-chlorophenyl)carbamoyl]-4-oxo-1,4,5,6-tetrahydropyrimidin-2-yl]-1-methylpiperazin-1-ium (ZINC02240886) [Trypanosoma brucei, Trypanosoma cruzi]; 6-(naphthalen-2-ylamino)-6-oxohexane-1,5-diaminium (ZINC01736882) [Trypanosoma brucei, Trypanosoma cruzi]; N-methyl-N-(2-oxo-2-(2-(phenylthio)phenylamino)ethyl)cyclohexanaminium [Trypanosoma brucei, Trypanosoma cruzi]; N-[2-(phenylsulfanyl)phenyl]-2-[(phenylsulfonyl)amino]propanamide (ZINC00667609) [Trypanosoma brucei, Trypanosoma cruzi]; N-[2-[(4-chlorophenyl)sulfanyl]phenyl]-2-(1,3-dioxo-1,3,3a,4,7,7a-hexahydro-2H-isoindol-2-yl)acetamide (ZINC02647011) [Trypanosoma brucei, Trypanosoma cruzi]
IC50: 0.0115 mM for 3-(11H-dibenzo[b,e][1,4]oxathiepin-11-ylmethyl)-1-methylpiperidinium [Trypanosoma cruzi]; 0.0146 mM for 3-(11H-dibenzo[b,e][1,4]oxathiepin-11-ylmethyl)-1-methylpiperidinium [Trypanosoma brucei]; 0.0291 mM for 1-(8-chloro-10,11-dihydrodibenzo[b,f]thiepin-10-yl)-4-ethylpiperazinediium [Trypanosoma cruzi]; 0.0319 mM for 2-[3-(2-chloro-10H-phenothiazin-10-yl)-3-oxopropyl]octahydro-2H-pyrido[1,2-a]pyrazinediium [Trypanosoma brucei]; 0.0354 mM for 2-[3-(2-chloro-10H-phenothiazin-10-yl)-3-oxopropyl]octahydro-2H-pyrido[1,2-a]pyrazinediium [Trypanosoma cruzi]; 0.036 mM for 1-(8-chloro-10,11-dihydrodibenzo[b,f]thiepin-10-yl)-4-ethylpiperazinediium [Trypanosoma brucei]; 0.0367 mM for 3-(11H-dibenzo[b,e][1,4]dithiepin-11-yl)-N,N-dimethylpropan-1-aminium [Trypanosoma cruzi]; 0.0373 mM for 3-(11H-dibenzo[b,e][1,4]dithiepin-11-yl)-N,N-dimethylpropan-1-aminium [Trypanosoma brucei]; 0.0452 mM for 1-benzyl-4-[[(1E)-(1-cyclohexyl-2,4,6-trioxohexahydropyrimidin-5-yl)methylidene]amino]-1-methylpiperidinium [Trypanosoma cruzi]; 0.0587 mM for 12-chloro-1,1-dimethyl-1,2,3,4,4a,13b-hexahydrodibenzo[2,3:6,7]thiepino[4,5-b]pyridin-1-ium [Trypanosoma brucei]; 0.0753 mM for 12-chloro-1,1-dimethyl-1,2,3,4,4a,13b-hexahydrodibenzo[2,3:6,7]thiepino[4,5-b]pyridin-1-ium [Trypanosoma cruzi]; 0.0787 mM for 1-[2-(2-chloro-10H-phenothiazin-10-yl)-2-oxoethyl]azepanium [Trypanosoma cruzi]; 0.0844 mM for 2-(6-methyl-2,4-dioxo-1,3-diazaspiro[4.5]dec-3-yl)-N-[2-(phenylsulfanyl)phenyl]acetamide [Trypanosoma cruzi]; 0.1 mM for 1-(2-oxo-2-[[2-(phenylsulfanyl)phenyl]amino]ethyl)-4-phenylpiperazin-1-ium (IC50 above 0.1 mM) [Trypanosoma brucei, Trypanosoma cruzi]; 0.1 mM for (3'R,4'R)-3'-carbamoyl-1'-(2-oxo-2-[[2-(phenylsulfanyl)phenyl]amino]ethyl)-1,4'-bipiperidinium (IC50 above 0.1 mM) [Trypanosoma brucei, Trypanosoma cruzi]; 0.1 mM for 1-[2-(2-chloro-10H-phenothiazin-10-yl)-2-oxoethyl]azepanium (IC50 above 0.1 mM) [Trypanosoma brucei]; 0.1 mM for 1-(3-bromobenzyl)-5,7-dimethyl-1,3-diazoniatricyclo[3.3.1.13,7]decane (IC50 above 0.1 mM) [Trypanosoma brucei, Trypanosoma cruzi]; 0.1 mM for N-[2-[(4-chlorophenyl)sulfanyl]phenyl]-2-(1,3-dioxo-1,3,3a,4,7,7a-hexahydro-2H-isoindol-2-yl)acetamide (IC50 above 0.1 mM) [Trypanosoma brucei, Trypanosoma cruzi]; 0.1 mM for 2-(2,4-dioxo-1,3-diazaspiro[4.6]undec-3-yl)-N-[2-(phenylsulfanyl)phenyl]acetamide (IC50 above 0.1 mM) [Trypanosoma brucei, Trypanosoma cruzi]; 0.1 mM for 6-(naphthalen-2-ylamino)-6-oxohexane-1,5-diaminium (IC50 above 0.1 mM) [Trypanosoma brucei, Trypanosoma cruzi]; 0.1 mM for 1-(4-methylphenyl)-5-oxo-N-[2-(phenylsulfanyl)phenyl]pyrrolidine-3-carboxamide (IC50 above 0.1 mM) [Trypanosoma brucei, Trypanosoma cruzi]; 0.1 mM for 2-(6-methyl-2,4-dioxo-1,3-diazaspiro[4.5]dec-3-yl)-N-[2-(phenylsulfanyl)phenyl]acetamide (IC50 above 0.1 mM) [Trypanosoma brucei]; 0.1 mM for N-[2-(phenylsulfanyl)phenyl]-2-[(phenylsulfonyl)amino]propanamide (IC50 above 0.1 mM) [Trypanosoma brucei, Trypanosoma cruzi]; 0.1 mM for 1-benzyl-4-[[(1E)-(1-cyclohexyl-2,4,6-trioxohexahydropyrimidin-5-yl)methylidene]amino]-1-methylpiperidinium (IC50 above 0.1 mM) [Trypanosoma brucei]; 0.1 mM for 4-[6-[(3-chlorophenyl)carbamoyl]-4-oxo-1,4,5,6-tetrahydropyrimidin-2-yl]-1-methylpiperazin-1-ium (IC50 above 0.1 mM) [Trypanosoma brucei, Trypanosoma cruzi]
Names used: trypanothione reductase [Trypanosoma brucei, Trypanosoma cruzi]; TryR [Trypanosoma brucei, Trypanosoma cruzi]

da Rocha Pita, S.S.; Cirino, J.J.; de Alencastro, R.B.; Castro, H.C.; Rodrigues, C.R.; Albuquerque, M.G. Molecular docking of a series of peptidomimetics in the trypanothione binding site of T. cruzi trypanothione reductase (2009), J. Mol. Graph. Model., 28, 330-335.
Organisms: Trypanosoma cruzi
Protein: TPR (P28593)
Substrates and products: trypanothione disulfide + NADPH + H+ -> trypanothione + NADP+
Cofactors: FAD; NADPH
Inhibitors (-): benzoyl-Gly-L-Arg-L-Arg-L-Leu-beta-naphthylamide (reversible and competitive inhibition); benzoyl-L-Arg-p-nitroanilide (reversible and competitive inhibition); benzoyl-L-Leu-L-Arg-L-Arg-beta-naphthylamide (reversible and competitive inhibition); benzoyl-L-Phe-L-Val-L-Arg-7-amido-4-methylcoumarin (reversible and competitive inhibition); benzoyl-Lys-Phe-Arg-p-nitroanilide (reversible and competitive inhibition); benzyloxycarbonyl-Ala-Arg-Arg-4-methoxy-beta-naphthylamide (reversible and competitive inhibition); benzyloxycarbonyl-Gly-Gly-L-Arg-7-amido-4-methylcoumarin (reversible and competitive inhibition); benzyloxycarbonyl-L-Arg-L-Arg-4-methoxy-beta-naphthylamide (reversible and competitive inhibition); benzyloxycarbonyl-L-Arg-L-Arg-p-nitroanilide (reversible and competitive inhibition); benzyloxycarbonyl-L-Arg-p-nitroanilide (reversible and competitive inhibition); benzyloxycarbonyl-L-Lys-4-methoxy-beta-naphthylamide (reversible and competitive inhibition); L-Arg-beta-naphthylamide (reversible and competitive inhibition); L-His-L-Trp-L-His (reversible and competitive inhibition); L-His-L-Trp-L-Lys (reversible and competitive inhibition); L-Phe-L-Arg-L-Trp (reversible and competitive inhibition); L-Phe-L-Met-L-Arg-L-Phe-NH2 (reversible and competitive inhibition); L-Phe-L-Pro-L-Arg-4-methoxy-beta-naphthylamide (reversible and competitive inhibition); L-Trp (reversible and competitive inhibition); L-Trp-beta-naphthylamide (reversible and competitive inhibition); tert-butyl-L-Leu-L-Arg-L-Arg-7-amido-4-methylcoumarin (reversible and competitive inhibition); tert-butyl-L-Leu-L-Lys-L-Arg-7-amido-4-methylcoumarin (reversible and competitive inhibition)
Names used: trypanothione reductase

Iribarne, F.; Paulino, M.; Aguilera, S.; Tapia, O. Assaying phenothiazine derivatives as trypanothione reductase and glutathione reductase inhibitors by theoretical docking and Molecular Dynamics studies (2009), J. Mol. Graph. Model., 28, 371-381.
Organisms: Trypanosoma cruzi
Protein: TPR (P28593)
Inhibitors (-): (1E)-1-[2-chloro-10-[3-(dimethylamino)propyl]-10,10a-dihydro-4aH-phenothiazin-8-yl]ethanone O-benzyloxime; 1,1'-(10-acetyl-10,10a-dihydro-4aH-phenothiazine-2,8-diyl)diethanone; 1,1'-[10-[3-(dimethylamino)propyl]-10,10a-dihydro-4aH-phenothiazine-2,8-diyl]diethanone; 1-(10-acetyl-10,10a-dihydro-4aH-phenothiazin-2-yl)-2-chloroethanone; 1-(10-acetyl-10,10a-dihydro-4aH-phenothiazin-2-yl)ethanone; 1-(10-acetyl-2-chloro-10,10a-dihydro-4aH-phenothiazin-8-yl)ethanone; 1-(4a,10a-dihydro-10H-phenothiazin-10-yl)-N,N,2-trimethylpropan-2-amine; 1-(4a,10a-dihydro-10H-phenothiazin-10-yl)-N,N-dimethylpropan-2-amine; 1-[2-chloro-10-[3-(dimethylamino)propyl]-10,10a-dihydro-4aH-phenothiazin-8-yl]ethanone; 10-(bromoacetyl)-2-chloro-10,10a-dihydro-4aH-phenothiazine; 10-butanoyl-2-chloro-10,10a-dihydro-4aH-phenothiazine; 10-[3-(4-methylpiperidin-1-yl)propyl]-2-(trifluoromethyl)-10,10a-dihydro-4aH-phenothiazine; 10H-phenothiazine; 2-(1-[3-[2-(trifluoromethyl)-4a,10a-dihydro-10H-phenothiazin-10-yl]propyl]piperidin-4-yl)ethanol; 2-(2-chloro-4a,10a-dihydro-10H-phenothiazin-10-yl)-N,N-diethyl-2-oxoethanamine; 2-(2-chloro-4a,10a-dihydro-10H-phenothiazin-10-yl)-N,N-diethylethanamine; 2-(2-chloro-4a,10a-dihydro-10H-phenothiazin-10-yl)-N,N-dimethylethanamine; 2-(4a,10a-dihydro-10H-phenothiazin-10-yl)-N-methylethanamine; 2-chloro-10-(chloroacetyl)-10,10a-dihydro-4aH-phenothiazine; 2-chloro-10-[3-[(Z)-propyldiazenyl]propyl]-10,10a-dihydro-4aH-phenothiazine; 3-(2-acetyl-10H-phenothiazin-10-yl)-N,N-dimethylpropan-1-aminium; 3-(2-butanoyl-10H-phenothiazin-10-yl)-N,N-dimethylpropan-1-aminium; 3-(2-carbamoyl-10H-phenothiazin-10-yl)-N,N-dimethylpropan-1-aminium; 3-(2-carboxy-10H-phenothiazin-10-yl)-N,N-dimethylpropan-1-aminium; 3-(2-chloro-10H-phenothiazin-10-yl)-N,N-dimethylpropan-1-aminium; 3-(2-chloro-4a,10a-dihydro-10H-phenothiazin-10-yl)-N,N-diethyl-3-oxopropan-1-amine; 3-(2-chloro-4a,10a-dihydro-10H-phenothiazin-10-yl)-N,N-diethylpropan-1-amine; 3-(2-chloro-4a,10a-dihydro-10H-phenothiazin-10-yl)-N-methylpropan-1-amine; 3-(2-chloro-4a,10a-dihydro-10H-phenothiazin-10-yl)propan-1-amine; 3-(2-chloro-4a,10a-dihydro-10H-phenothiazin-10-yl)propanimidamide; 3-(2-chloro-5-oxido-4a,10a-dihydro-10H-phenothiazin-10-yl)-N,N-dimethylpropan-1-amine; 3-(2-hexanoyl-10H-phenothiazin-10-yl)-N,N-dimethylpropan-1-aminium; 3-(4-chloro-4a,10a-dihydro-10H-phenothiazin-10-yl)-N,N-dimethylpropan-1-amine; 3-(4a,10a-dihydro-10H-phenothiazin-10-yl)-N,N,2-trimethylpropan-1-amine; 3-(4a,10a-dihydro-10H-phenothiazin-10-yl)propan-1-amine; 3-(4a,10a-dihydro-10H-phenothiazin-10-yl)propanimidamide; 3-[2-(aminomethyl)-10H-phenothiazin-10-yl]-N,N-dimethylpropan-1-aminium; 3-[2-(hydroxymethyl)-10H-phenothiazin-10-yl]-N,N-dimethylpropan-1-aminium; 3-[2-(methoxycarbonyl)-10H-phenothiazin-10-yl]-N,N-dimethylpropan-1-aminium; 3-[2-[(1E)-N-benzyl-N-oxidoethanimidoyl]-10H-phenothiazin-10-yl]-N,N-dimethylpropan-1-aminium; 3-[2-[(E)-(hydroxyimino)methyl]-10H-phenothiazin-10-yl]-N,N-dimethylpropan-1-aminium; 4-(2-chloro-4a,10a-dihydro-10H-phenothiazin-10-yl)-4-oxo-N'-phenylbutanehydrazide; 4-(2-chloro-4a,10a-dihydro-10H-phenothiazin-10-yl)-4-oxobutanoic acid; 4-(2-chloro-4a,10a-dihydro-10H-phenothiazin-10-yl)-N,N-diethyl-4-oxobutan-1-amine; 6-(2-chloro-4a,10a-dihydro-10H-phenothiazin-10-yl)-N,N-diethyl-6-oxohexan-1-amine; N,N-dimethyl-3-(10H-phenothiazin-10-yl)propan-1-aminium; N,N-dimethyl-3-(2-propanoyl-10H-phenothiazin-10-yl)propan-1-aminium; N,N-dimethyl-3-[2-(trifluoromethyl)-10H-phenothiazin-10-yl]propan-1-aminium; N,N-dimethyl-3-[2-[(1E)-N-methyl-N-oxidoethanimidoyl]-10H-phenothiazin-10-yl]propan-1-aminium; N-benzyl-4-(2-chloro-4a,10a-dihydro-10H-phenothiazin-10-yl)-4-oxobutanamide; N-[2-(2-chloro-4a,10a-dihydro-10H-phenothiazin-10-yl)-2-oxoethyl]aniline
Ki: 0.0108 mM for 3-(2-chloro-10H-phenothiazin-10-yl)-N,N-dimethylpropan-1-aminium; 0.0187 mM for 2-chloro-10-[3-[(Z)-propyldiazenyl]propyl]-10,10a-dihydro-4aH-phenothiazine; 0.0212 mM for 2-(1-[3-[2-(trifluoromethyl)-4a,10a-dihydro-10H-phenothiazin-10-yl]propyl]piperidin-4-yl)ethanol; 0.023 mM for 10-[3-(4-methylpiperidin-1-yl)propyl]-2-(trifluoromethyl)-10,10a-dihydro-4aH-phenothiazine; 0.0302 mM for N,N-dimethyl-3-[2-(trifluoromethyl)-10H-phenothiazin-10-yl]propan-1-aminium; 0.0591 mM for N,N-dimethyl-3-(10H-phenothiazin-10-yl)propan-1-aminium; 0.127 mM for 3-(4a,10a-dihydro-10H-phenothiazin-10-yl)-N,N,2-trimethylpropan-1-amine; 0.216 mM for 1-(4a,10a-dihydro-10H-phenothiazin-10-yl)-N,N-dimethylpropan-2-amine
Names used: trypanothione reductase

Jones, D.C.; Ariza, A.; Chow, W.H.; Oza, S.L.; Fairlamb, A.H. Comparative structural, kinetic and inhibitor studies of Trypanosoma brucei trypanothione reductase with T. cruzi (2010), Mol. Biochem. Parasitol., 169, 12-19.
Organisms: Trypanosoma brucei
Protein: TPR (P39051)
Substrates and products: the rate of reduction of 0.05 mM glutathione disulfide is 0.03% of that obtained with 0.05 mM trypanothione disulfide; trypanothione + 5,5'-dithiobis-(2-nitrobenzoic acid) -> trypanothione disulfide + thionitrobenzoate; trypanothione disulfide + NADPH + H+ -> trypanothione + NADP+ (highly specific for trypanothione disulfide)
Cofactors: FAD; NADPH (highly specific for NADPH, activity with 0.15 mM NADH is only 5.7% of that obtained with 0.15 mM NADPH)
Inhibitors (-): 1-(3,4-dichlorophenyl)-3-(dimethylamino)propan-1-one; 3-(dimethylamino)-1-(3-nitrophenyl)propan-1-one; 3-(dimethylamino)-1-[4-(methylsulfonyl)phenyl]propan-1-one; 4-[[bis(2-hydroxyethyl)amino]methyl]-2,6-dibutylphenol; citalopram; clomipramine; ebselen; Quinacrine; thioridazine; Trifluoperazine
IC50: 0.00018 mM for ebselen (in 40 mM HEPES, pH 7.4, 1 mM EDTA); 0.00958 mM for thioridazine (in 40 mM HEPES, pH 7.4, 1 mM EDTA); 0.0111 mM for clomipramine (in 40 mM HEPES, pH 7.4, 1 mM EDTA); 0.0221 mM for Quinacrine (in 40 mM HEPES, pH 7.4, 1 mM EDTA); 0.0405 mM for Trifluoperazine (in 40 mM HEPES, pH 7.4, 1 mM EDTA); 0.0823 mM for citalopram (in 40 mM HEPES, pH 7.4, 1 mM EDTA)
KM: 0.00077 mM for NADPH (in 40 mM HEPES, pH 7.4, 1 mM EDTA); 0.0069 mM for trypanothione disulfide (in 40 mM HEPES, pH 7.4, 1 mM EDTA)
kcat: 46.8 s-1 for trypanothione disulfide (in 40 mM HEPES, pH 7.4, 1 mM EDTA)
kcat/KM: 6782 mM-1 s-1 for trypanothione disulfide (in 40 mM HEPES, pH 7.4, 1 mM EDTA)
Subunits: homodimer (2 * 48000, gel filtration)
Molecular weight: 48000 Da (2 * 48000, gel filtration); 53160 Da (subunit, calculated from amino acid sequence); 93000 Da (analytical ultracentrifugation); 96000 Da (gel filtration)
Crystal structure: hanging drop vapor diffusion method, using 0.1 M bis-Tris propane pH 8.0, 5% (v/v) PEG 400, 2M ammonium sulfate
Cloning: expressed in Escherichia coli BL21 Star (DE3)pLysS cells
Purification: recombinant enzyme is purified by ammonium sulfate precipitation, 2'5'-ADP Sepharose affinity column chromatography, and anion exchange chromatography
Names used: trypanothione reductase; TryR

Stump, B.; Eberle, C.; Kaiser, M.; Brun, R.; Krauth-Siegel, R.L.; Diederich, F. Diaryl sulfide-based inhibitors of trypanothione reductase: inhibition potency, revised binding mode and antiprotozoal activities (2008), Org. Biomol. Chem., 6, 3935-3947.
Organisms: Plasmodium falciparum, Trypanosoma brucei rhodesiense, Trypanosoma brucei rhodesiense STIB900
Natural substrates and products: trypanothione disulfide + NADPH + H+ -> trypanothione + NADP+ [Plasmodium falciparum, Trypanosoma brucei rhodesiense, Trypanosoma brucei rhodesiense STIB900]
Cofactors: FAD [Plasmodium falciparum, Trypanosoma brucei rhodesiense]; NADPH [Plasmodium falciparum, Trypanosoma brucei rhodesiense]
Inhibitors (-): 2-[(4-bromophenyl)sulfanyl]-5-chloro-N-[3-(4-methylpiperazin-1-yl)propyl]aniline (39% inhibition at 0.1 mM) [Plasmodium falciparum]; 2-[(4-bromophenyl)sulfanyl]-5-chloro-N-[3-(4-methylpiperazin-1-yl)propyl]aniline [Trypanosoma brucei rhodesiense]; 3-([2-[(4-bromophenyl)sulfanyl]-5-chlorophenyl]amino)-N,N-dimethyl-N-[(5-nitrofuran-2-yl)methyl]propan-1-aminium bromide [Plasmodium falciparum, Trypanosoma brucei rhodesiense]; 3-([2-[(4-bromophenyl)sulfanyl]-5-chlorophenyl]amino)-N-(3,4-dichlorobenzyl)-N,N-dimethylpropan-1-aminium chloride [Plasmodium falciparum]; 3-([5-chloro-2-[(4'-methylbiphenyl-4-yl)thio]phenyl]amino)-N-(3,4-dichlorobenzyl)-N,N-dimethylpropan-1-ammonium chloride [Plasmodium falciparum, Trypanosoma brucei rhodesiense]; 3-([5-chloro-2-[(4-chlorophenyl)sulfanyl]phenyl]amino)-N,N-dimethyl-N-[(5-nitrofuran-2-yl)methyl]propan-1-aminium bromide [Plasmodium falciparum, Trypanosoma brucei rhodesiense]; 3-([5-chloro-2-[(4-chlorophenyl)sulfanyl]phenyl]amino)-N-(3,4-dichlorobenzyl)-N,N-dimethylpropan-1-aminium chloride [Plasmodium falciparum]; 3-([5-chloro-2-[1-naphthylthio]phenyl]amino)-N-(3,4-dichlorobenzyl)-N,N-dimethyl-propan-1-ammonium chloride [Plasmodium falciparum, Trypanosoma brucei rhodesiense]; 3-([5-chloro-2-[2-naphthylthio]phenyl]amino)-N-(3,4-dichlorobenzyl)-N,N-dimethyl-propan-1-ammonium chloride [Plasmodium falciparum, Trypanosoma brucei rhodesiense]; 3-[(5-chloro-2-[[2-(trifluoromethyl)phenyl]thio]phenyl)amino]-N-(3,4-dichlorobenzyl)-N,N-dimethylpropan-1-ammonium chloride [Plasmodium falciparum, Trypanosoma brucei rhodesiense]; 3-[(5-chloro-2-[[3-(trifluoromethyl)phenyl]thio]phenyl)amino]-N-(3,4-dichlorobenzyl)-N,N-dimethylpropan-1-ammonium chloride [Plasmodium falciparum, Trypanosoma brucei rhodesiense]; 3-[(5-chloro-2-[[4-(trifluoromethyl)phenyl]sulfanyl]phenyl)amino]-N,N-dimethyl-N-[(5-nitrofuran-2-yl)methyl]propan-1-aminium bromide [Plasmodium falciparum, Trypanosoma brucei rhodesiense]; 3-[(5-chloro-2-[[4-(trifluoromethyl)phenyl]sulfanyl]phenyl)amino]-N-(3,4-dichlorobenzyl)-N,N-dimethylpropan-1-aminium chloride [Plasmodium falciparum]; 3-[[5-chloro-2-(phenylsulfanyl)phenyl]amino]-N,N-dimethyl-N-[(5-nitrofuran-2-yl)methyl]propan-1-aminium bromide [Plasmodium falciparum, Trypanosoma brucei rhodesiense]; 3-[[5-chloro-2-(phenylsulfanyl)phenyl]amino]-N-(3,4-dichlorobenzyl)-N,N-dimethylpropan-1-ammonium chloride (about 60% inhibition at 0.04 mM) [Plasmodium falciparum]; 3-[[5-chloro-2-(phenylsulfanyl)phenyl]amino]-N-(3,4-dichlorobenzyl)-N,N-dimethylpropan-1-ammonium chloride [Trypanosoma brucei rhodesiense]; 5-chloro-2-[(4-chlorophenyl)sulfanyl]-N-[3-(4-methylpiperazin-1-yl)propyl]aniline [Plasmodium falciparum, Trypanosoma brucei rhodesiense]; 5-chloro-N-[3-(4-methylpiperazin-1-yl)propyl]-2-(phenylsulfanyl)aniline (33% inhibition at 0.1 mM) [Plasmodium falciparum]; 5-chloro-N-[3-(4-methylpiperazin-1-yl)propyl]-2-(phenylsulfanyl)aniline [Trypanosoma brucei rhodesiense]; 5-chloro-N-[3-(4-methylpiperazin-1-yl)propyl]-2-[(2-naphthalen-1-ylphenyl)sulfanyl]aniline [Plasmodium falciparum, Trypanosoma brucei rhodesiense]; 5-chloro-N-[3-(4-methylpiperazin-1-yl)propyl]-2-[(2-naphthalen-2-ylphenyl)sulfanyl]aniline (less than 5% inhibition at 0.04 mM) [Plasmodium falciparum]; 5-chloro-N-[3-(4-methylpiperazin-1-yl)propyl]-2-[(2-naphthalen-2-ylphenyl)sulfanyl]aniline [Trypanosoma brucei rhodesiense]; 5-chloro-N-[3-(4-methylpiperazin-1-yl)propyl]-2-[(2-pyridin-2-ylphenyl)sulfanyl]aniline [Plasmodium falciparum]; 5-chloro-N-[3-(4-methylpiperazin-1-yl)propyl]-2-[[2-(trifluoromethyl)phenyl]sulfanyl]aniline [Plasmodium falciparum, Trypanosoma brucei rhodesiense]; 5-chloro-N-[3-(4-methylpiperazin-1-yl)propyl]-2-[[3-(trifluoromethyl)phenyl]sulfanyl]aniline [Plasmodium falciparum, Trypanosoma brucei rhodesiense]; 5-chloro-N-[3-(4-methylpiperazin-1-yl)propyl]-2-[[4-(trifluoromethyl)phenyl]sulfanyl]aniline [Plasmodium falciparum, Trypanosoma brucei rhodesiense]; N'-(5-chloro-2-[[2-(trifluoromethyl)phenyl]sulfanyl]phenyl)-N,N-dimethylpropane-1,3-diamine [Plasmodium falciparum, Trypanosoma brucei rhodesiense]
Inhibitors (-): N'-(5-chloro-2-[[3-(trifluoromethyl)phenyl]sulfanyl]phenyl)-N,N-dimethylpropane-1,3-diamine [Plasmodium falciparum]; N'-(5-chloro-2-[[4-(trifluoromethyl)phenyl]sulfanyl]phenyl)-N,N-dimethylpropane-1,3-diamine [Plasmodium falciparum, Trypanosoma brucei rhodesiense]; N'-[2-[(4-bromophenyl)sulfanyl]-5-chlorophenyl]-N,N-dimethylpropane-1,3-diamine [Plasmodium falciparum, Trypanosoma brucei rhodesiense]; N'-[5-chloro-2-(naphthalen-1-ylsulfanyl)phenyl]-N,N-dimethylpropane-1,3-diamine [Plasmodium falciparum, Trypanosoma brucei rhodesiense]; N'-[5-chloro-2-(naphthalen-2-ylsulfanyl)phenyl]-N,N-dimethylpropane-1,3-diamine [Plasmodium falciparum, Trypanosoma brucei rhodesiense]; N'-[5-chloro-2-(phenylsulfanyl)phenyl]-N,N-dimethylpropane-1,3-diamine [Plasmodium falciparum]; N'-[5-chloro-2-[(4-chlorophenyl)sulfanyl]phenyl]-N,N-dimethylpropane-1,3-diamine [Plasmodium falciparum, Trypanosoma brucei rhodesiense]; N-[2-[(4-bromophenyl)sulfanyl]-5-chlorophenyl]-3-(4-methylpiperazin-1-yl)propanamide (5% inhibition at 0.1 mM) [Plasmodium falciparum]; N-[5-chloro-2-(phenylsulfanyl)phenyl]-3-(4-methylpiperazin-1-yl)propanamide (0% inhibition at 0.04 mM) [Plasmodium falciparum]; N-[5-chloro-2-(phenylthio)phenyl]-3-(4-methylpiperazine-1-yl)-propanamidine [Plasmodium falciparum, Trypanosoma brucei rhodesiense]
Ki: 0.006 mM for 3-[(5-chloro-2-[[4-(trifluoromethyl)phenyl]sulfanyl]phenyl)amino]-N-(3,4-dichlorobenzyl)-N,N-dimethylpropan-1-aminium chloride (competitive inhibition, at 25°C) [Plasmodium falciparum]; 0.008 mM for 3-([2-[(4-bromophenyl)sulfanyl]-5-chlorophenyl]amino)-N-(3,4-dichlorobenzyl)-N,N-dimethylpropan-1-aminium chloride (competitive inhibition, at 25°C) [Plasmodium falciparum]; 0.01 mM for 3-([5-chloro-2-[(4-chlorophenyl)sulfanyl]phenyl]amino)-N-(3,4-dichlorobenzyl)-N,N-dimethylpropan-1-aminium chloride (competitive inhibition, at 25°C) [Plasmodium falciparum]
IC50: 0.00059 mM for 3-[[5-chloro-2-(phenylsulfanyl)phenyl]amino]-N,N-dimethyl-N-[(5-nitrofuran-2-yl)methyl]propan-1-aminium bromide [Trypanosoma brucei rhodesiense]; 0.00068 mM for 3-([2-[(4-bromophenyl)sulfanyl]-5-chlorophenyl]amino)-N,N-dimethyl-N-[(5-nitrofuran-2-yl)methyl]propan-1-aminium bromide [Trypanosoma brucei rhodesiense]; 0.0007 mM for 5-chloro-N-[3-(4-methylpiperazin-1-yl)propyl]-2-[(2-naphthalen-1-ylphenyl)sulfanyl]aniline [Trypanosoma brucei rhodesiense]; 0.0007 mM for 5-chloro-N-[3-(4-methylpiperazin-1-yl)propyl]-2-[(2-naphthalen-2-ylphenyl)sulfanyl]aniline [Trypanosoma brucei rhodesiense]; 0.00077 mM for 3-([5-chloro-2-[(4-chlorophenyl)sulfanyl]phenyl]amino)-N,N-dimethyl-N-[(5-nitrofuran-2-yl)methyl]propan-1-aminium bromide [Trypanosoma brucei rhodesiense]; 0.0009 mM for 5-chloro-N-[3-(4-methylpiperazin-1-yl)propyl]-2-[[2-(trifluoromethyl)phenyl]sulfanyl]aniline [Trypanosoma brucei rhodesiense]; 0.00097 mM for 5-chloro-2-[(4-chlorophenyl)sulfanyl]-N-[3-(4-methylpiperazin-1-yl)propyl]aniline [Trypanosoma brucei rhodesiense]; 0.00102 mM for 3-[(5-chloro-2-[[4-(trifluoromethyl)phenyl]sulfanyl]phenyl)amino]-N,N-dimethyl-N-[(5-nitrofuran-2-yl)methyl]propan-1-aminium bromide [Trypanosoma brucei rhodesiense]; 0.00106 mM for 5-chloro-N-[3-(4-methylpiperazin-1-yl)propyl]-2-[[3-(trifluoromethyl)phenyl]sulfanyl]aniline [Trypanosoma brucei rhodesiense]; 0.001144 mM for N'-[5-chloro-2-[(4-chlorophenyl)sulfanyl]phenyl]-N,N-dimethylpropane-1,3-diamine [Trypanosoma brucei rhodesiense]; 0.00116 mM for N'-(5-chloro-2-[[4-(trifluoromethyl)phenyl]sulfanyl]phenyl)-N,N-dimethylpropane-1,3-diamine [Trypanosoma brucei rhodesiense]; 0.00132 mM for 2-[(4-bromophenyl)sulfanyl]-5-chloro-N-[3-(4-methylpiperazin-1-yl)propyl]aniline [Trypanosoma brucei rhodesiense]; 0.00162 mM for N'-[5-chloro-2-(naphthalen-2-ylsulfanyl)phenyl]-N,N-dimethylpropane-1,3-diamine [Trypanosoma brucei rhodesiense]; 0.00189 mM for N'-[5-chloro-2-(naphthalen-1-ylsulfanyl)phenyl]-N,N-dimethylpropane-1,3-diamine [Trypanosoma brucei rhodesiense]; 0.00203 mM for 5-chloro-N-[3-(4-methylpiperazin-1-yl)propyl]-2-[[4-(trifluoromethyl)phenyl]sulfanyl]aniline [Trypanosoma brucei rhodesiense]; 0.00206 mM for N'-(5-chloro-2-[[2-(trifluoromethyl)phenyl]sulfanyl]phenyl)-N,N-dimethylpropane-1,3-diamine [Trypanosoma brucei rhodesiense]; 0.00233 mM for N'-[2-[(4-bromophenyl)sulfanyl]-5-chlorophenyl]-N,N-dimethylpropane-1,3-diamine [Trypanosoma brucei rhodesiense]
Names used: EC 1.6.4.8 (formerly) [Plasmodium falciparum, Trypanosoma brucei rhodesiense]; trypanothione reductase [Plasmodium falciparum, Trypanosoma brucei rhodesiense]

Baiocco, P.; Franceschini, S.; Ilari, A.; Colotti, G. Trypanothione reductase from Leishmania infantum: cloning, expression, purification, crystallization and preliminary X-ray data analysis (2009), Protein Pept. Lett., 16, 196-200.
Organisms: Leishmania infantum
Crystal structure: hanging drop vapour diffusion method, using ammonium sulfate as precipitant agent, at 21°C
Cloning: expressed in Escherichia coli
Names used: trypanothione reductase